Protein: Nherf1 (NHERF family PDZ scaffold protein 1)
Species: Mus musculus
Database: PhosphoSitePlus regulatory sites
Protein type: Adaptor/scaffold; Motility/polarity/chemotaxis
UniProt: P70441

Modified sites with a known effect (1):
- S77 phosphorylation: ETHQQVVsRIRAALN | domain PDZ | function: molecular association, regulation | protein binding: SLC34A1 (disrupted) | PMID 17975671; 20200151
